Organism: Caenorhabditis elegans

Sub-pathway: thiamine diphosphate from thiamine
Step 1 of 1: Thiamin pyrophosphokinase 1, gene tpk-1, UniProt P30636, EC 2.7.6.2
  thiamine + ATP = thiamine diphosphate + AMP + H(+) [RHEA:11576]

Pathway: thiamine diphosphate biosynthesis (cofactor biosynthesis) in Caenorhabditis elegans.
